A KEGG ortholog group

[Reactions catalysed]
Formate + NAD+ <=> H+ + CO2 + NADH (R00519)

[Pathways]
Glyoxylate and dicarboxylate metabolism (map00630)
Methane metabolism (map00680)
Metabolic pathways (map01100)
Microbial metabolism in diverse environments (map01120)
Carbon metabolism (map01200)

[Functional classification]
Enzymes > 1. Oxidoreductases > 1.17  Acting on CH or CH2 groups > 1.17.1  With NAD+ or NADP+ as acceptor > 1.17.1.9  formate dehydrogenase

This ortholog is formate dehydrogenase subunit delta.
KEGG ortholog K00126
Symbol: fdsD
EC: 1.17.1.9

[Cross-references]
GO: 0008863

[References]
Oh JI and Bowien B. Structural analysis of the fds operon encoding the NAD+-linked formate dehydrogenase of Ralstonia eutropha. J Biol Chem 273:26349-60 (1998) PMID:9756865
